Organism: Streptococcus equi subsp. zooepidemicus (strain MGCS10565)

Sub-pathway: D-galactose 6-phosphate and beta-D-glucose from lactose 6-phosphate
Step 1 of 1: 6-phospho-beta-galactosidase, gene lacG (Sez_0461), UniProt B4U1G6, EC 3.2.1.85
  a 6-phospho-beta-D-galactoside + H2O = D-galactose 6-phosphate + an alcohol [RHEA:24568]
  Evidence for the pathway: by sequence model

Pathway: lactose degradation (carbohydrate metabolism) in Streptococcus equi subsp. zooepidemicus (strain MGCS10565).
